runx3 (ZFIN:ZDB-GENE-000605-2)
Organism: Danio rerio
Type: Gene Ontology causal activity model

Annotated activities:
- runx3 acts causally upstream of or within cartilage development [PMID 17013873]
- runx3 acts causally upstream of or within hemopoiesis [PMID 14579373]
- runx3 acts causally upstream of or within embryonic viscerocranium morphogenesis [PMID 23209659]